Variant: CYP2C9 polymorphism for poor drug metabolism
KEGG variant 1559v1, Homo sapiens
Type: 
Gene: CYP2C9  cytochrome P450 2C9

[Variations]
  *2 mutation R144C; ClinVar: 8409; dbSNP: rs1799853
  *3 mutation I359L; ClinVar: 8408; dbSNP: rs1057910

[References]
  Gharani N et al. The Coriell personalized medicine collaborative pharmacogenomics appraisal, evidence scoring and interpretation system. Genome Med 5:93 (2013) doi:10.1186/gm499
  Van Booven D et al. Cytochrome P450 2C9-CYP2C9. Pharmacogenet Genomics 20:277-81 (2010) doi:10.1097/FPC.0b013e3283349e84
  Zhou SF et al. Polymorphism of human cytochrome P450 enzymes and its clinical impact. Drug Metab Rev 41:89-295 (2009) doi:10.1080/03602530902843483
